androst-5-ene-3beta,17beta-diol (Homo sapiens): relations recorded in Recon X
Pathway Commons derived these pairs by rule from the database's reactions. Any PMIDs belong to those reactions, and may not test the pair.

androst-5-ene-3beta,17beta-diol is produced from 17beta-hydroxy-5alpha-androstan-3-one [PMID 10487690, 11134149].
androst-5-ene-3beta,17beta-diol is used to produce 17beta-hydroxy-5alpha-androstan-3-one [PMID 10487690, 11134149].